Pathway: 7,8-dihydroneopterin triphosphate biosynthesis
Organism: Lactococcus lactis subsp. cremoris (strain MG1363)

Class: Cofactor biosynthesis

Sub-pathway: 7,8-dihydroneopterin triphosphate from GTP
Step 1 of 1: Bifunctional protein FolKE, gene folKE (llmg_1337), UniProt Q8GJP4, EC 2.7.6.3, 3.5.4.16
  6-hydroxymethyl-7,8-dihydropterin + ATP = (7,8-dihydropterin-6-yl)methyl diphosphate + AMP + H(+) [RHEA:11412]
  GTP + H2O = 7,8-dihydroneopterin 3'-triphosphate + formate + H(+) [RHEA:17473]
